Pathway figure: Aldehyde dehydrogenase 1A1 and 1A3 isoforms – mechanism of activation and regulation in cancer
Paper: Aldehyde dehydrogenase 1A1 and 1A3 isoforms – mechanism of activation and regulation in cancer. M. Poturnajova, et al. Cell Signal. 2021 Nov;87:110120. PMC8505796, F3
Possible Homo sapiens genes, matched automatically to the figure's text: AR, NF1, SP1, MTOR, HGF, GRB2, ALDH1A3, DANCR, DDIT3, STAT3, NRAD1
Possible Mus musculus genes, matched automatically to the figure's text: Ar, Nf1, Sp1, ras, Mtor, Hgf, Grb2, Aldh1a3, Dancr, Ddit3, Stat3

Caption: Transcriptional regulation of ALDH1A3.The human ALDH1A3 gene promoter contains a CCAAT box (71 to 67 bp) activated by CCAAT/enhancer-binding protein beta (C/EBPβ). The binding of C/EBPβ to the promoter activates ALDH1A3 expression. ALDH1A3 impacts CSCs through the biosynthesis of retinoic acid (RA).K-RAS. A key regulator of ALDH1A3 expression is the K-RAS oncogene. Signalling from K-RAS to C/EBPβ2 is likely through phosphorylation and subsequent activation of C/EBPβ2, allowing C/EBPβ2 to activate genes involved in proliferation and EMT transcriptionally. In a pancreatic cancer model using transgenic mice, mutant K-RAS upregulates ALDH1A3 expression via the MEK/ERK/mTOR pathways, a crucial regulator of cell proliferation, differentiation, and apoptosis .STAT3. Aberrant activation of STAT3 and subsequent interactions with apoptosis-related or angiogenic factors can promote tumour progression. Activation of the STAT3 pathway significantly promoted ALDH1A3 expression . Without the activity of STAT3-NFκB, C/EBPβ forms a complex with DDIT3/CHOP/GADD153. STAT3-NFκB activity represses the formation of the complex leading to C/EBPβ-dependent ALDH1A3 promoter activation . The inhibition of STAT3-NFκB activity increases DDIT3 expression and DDIT3-C/EBPβ complex formation, which reduces the occupancy of the ALDH1A3 promoter by C/EBPβ and suppresses ALDH1A3 expression , .Androgen Receptor (AR). ALDH1A3 expression is also directly regulated by AR signalling in androgen-dependent prostate cancer (PCa) cell line expressing ALDH1A3 only . The UTR of the ALDH1A3 promoter contains potential DNA binding domains for AR and its transcription factors Sp1 and NF1 located upstream of the transcription initiation site. The addition of androgen DHT to PCa cells significantly increased the expression and the activity of ALDH1A3. At the same time, genetic and pharmacological inhibition of AR eliminated the ability of DHT to induce ALDH1A3 mRNA. DHT upregulated ALDH1A3 directly through the induction of AR transcriptional activity and not via indirect involvement of ERK and Src kinase pathways . A consecutive study identified ALDH1A3 as a miR187 target in prostate cancer. ALDH1A3 expression was inversely correlated to miR-187 and significantly downregulated in PCa cell lines after transient transfection of miR-187 precursor .HGF/c-MET. Genetic or pharmacological inhibition of c-MET in pancreatic cancer cells significantly decreased ALDH1A3 expression and activity. Activation of the HGF/c-MET pathway significantly promoted ALDH1A3 expression. However, the specific mechanism is unknown .Long ncRNA. DANCR impacts ALDH1A3 by derepression of β-catenin, leading to an increase of the stemness traits of hepatocellular carcinoma and elevation of activated TGF-β and IL-6, NFκB and STAT3 production in TNBC . In the same cancer model, DANCR regulates the promoter binding of EZH2 and stimulates the expression of CSC markers, MDR and ALDH1 . The expression of NRAD1 is regulated by ALDH1A3 and its product RA .Abbreviations: AR - Androgen Receptor, C/EBPβ - CCAAT/enhancer binding protein β, CHOP - C/EBP homologous protein, DDIT3 - DNA damage inducible transcript 3, DHT - dihydrotestosterone, ERK - extracellular signal-regulated kinase, EZH2 - enhancer of zeste homolog 2, GADD153 - growth arrest and DNA damage 153, HGF - hepatocyte growth factor, MDR - multidrug resistance, MEK - mitogen-activated protein kinase, mTOR - mammalian target of rapamycin, RA - retinoic acid.
